Organism: Bos taurus
Type: enzyme
EC: 3.6.5.-
General function: Involved in GTP binding
Specific function: Guanine nucleotide-binding proteins (G proteins) are involved as modulators or transducers in various transmembrane signaling systems. The G(o) protein function is not clear. Stimulated by RGS14 (By similarity).

Associated metabolites:
Guanine

Protein: Guanine nucleotide-binding protein G(o) subunit alpha (gene GNAO1, UniProt P08239, BMDBP02200)